DNAL4
Organism: Homo sapiens
Identifier: O96015
Protein name: Dynein axonemal light chain 4

Regulation collected from pathway and interaction resources:
1. Signalling regulators without a cited paper, each inhibits DNAL4: IGFALS, SOD1 [KEGG]
2. Binding partners, no direction known: CAMK2D [HINT, IntAct; PMID 33961781, 25416956, 31515488]; DYNLL1 [HINT, HuRI, IntAct; PMID 33961781, 32296183]; DYNLL2 [HINT, HPRD, IntAct, SPIKE; PMID 33961781, 16189514, 25416956, 31515488]; FHL5 [HPRD, HuRI, IntAct, SPIKE; PMID 16189514, 21516116, 31515488, 32296183, 16713569]

Intercellular roles and location: intracellular